Organism: Homo sapiens
Assembly: Heterotetramer

Components:
1. GRIK2 (Glutamate receptor ionotropic, kainate 2, UniProt Q13002), 3 copies
2. GRIK4 (Glutamate receptor ionotropic, kainate 4, UniProt Q16099), 2 copies

Evidence: biological system reconstruction evidence based on paralogy evidence used in manual assertion (ECO:0005546)
References: PMID 34706237

Complex: GLUK2-GLUK4 glutamate ionotropic kainate-type receptor complex
Complex Portal accession: CPX-8630
Also called: GRIK2/4 receptor complex; GluK2/K4 receptor complex; KAR receptor complex; Glutamate receptor complex

An ionotropic glutamate receptor which localizes either post-synaptically to drive synaptic depolarization or pre-synaptically to regulate neurotransmitter release. Belonging to the kainate-type glutamate receptors (KARs) sub-family, GluKs are ligand-gated cation channels activated by the neurotransmitter l-glutamate. GluKs play complex roles in neural development and CNS function.

Properties: Binding to L-glutamate results in a conformational change which leads to the opening of the cation channel. This causes the conversion of a chemical signal into an electrical impulse and an influx of calcium and sodium ions, leading to membrane depolarization. The receptor then desensitizes rapidly and enters a transient inactive state, characterized by the presence of the bound agonist. GLUK4 is an obligate heterotetramer which require GluKs 1-3 to reach the neuronal surface. GLUK2-GLUK4 tetramers may form in a combination of a 2:2 or a 3:1 stoichiometry.

Gene Ontology: kainate selective glutamate receptor complex (GO:0032983); glutamatergic synapse (GO:0098978); glutamate receptor signaling pathway (GO:0007215); glutamate binding (GO:0016595); kainate selective glutamate receptor activity (GO:0015277)